A KEGG ortholog group

Functional classification:
- KEGG Orthology (KO) > Brite Hierarchies > Viral protein families > Viral proteins
- Viral proteins > dsDNA viruses (phages) > Other phage
- DNA polymerases [br01612.html] > DNA polymerases in prokaryotes, eukaryotes and viruses

The ortholog described above: Bacillus phage DNA polymerase III epsilon subunit
KEGG ortholog K18969
Symbol: CURLY_70

References:
- Lorenz L et al. Genomic characterization of six novel Bacillus pumilus bacteriophages. Virology 444:374-83 (2013) PMID:23906709
